STM_v1_0: Biomass and maintenance functions
Organism: Salmonella enterica subsp. enterica serovar Typhimurium str. LT2
5 reactions and 2 genes.

reaction | equation | compartment | EC | gene rule | PMID
ATP maintenance requirement | ATP + H2O => ADP + H+ + Phosphate | cytosol | 3.6.1.5, 3.6.3.34, 3.6.3.20, 3.6.3.53, 3.6.3.8, 3.6.3.32, 3.6.4.12, 3.6.3.48, 3.6.3.40, 3.6.3.9, 3.6.3.23, 3.6.3.22, 3.6.3.54, 3.6.3.1, 3.6.1.8, 3.6.3.29, 3.6.3.17, 3.6.3.50, 3.6.3.39, 3.6.3.19, 3.6.3.4, 3.6.3.35, 3.6.3.16, 3.6.4.4, 3.6.3.37, 3.6.4.8, 3.6.3.31, 3.6.3.6, 3.6.4.5, 3.6.3.52, 3.6.3.2, 3.6.3.14, 3.6.3.51, 3.6.3.25, 3.6.3.38, 3.6.3.33, 3.6.3.43, 3.6.4.10, 3.6.4.13, 3.6.3.3, 3.6.3.10, 3.6.3.24, 3.6.3.44, 3.6.3.15, 3.6.3.5, 3.6.1.3, 3.6.1.15, 3.6.4.2, 3.6.4.3, 3.6.3.42, 3.6.3.11, 3.6.3.28, 3.6.3.30, 3.6.4.1, 3.6.4.11, 3.6.3.47, 3.6.4.6, 3.6.3.36, 3.6.3.21, 3.6.3.12, 3.6.3.18, 3.6.3.26, 3.6.3.27, 3.6.3.7, 3.6.4.9, 3.6.4.7, 3.6.3.46, 3.6.3.41, 3.6.3.49 | - | -
E. coli biomass objective function (iAF1260) - core - with 59.81 GAM estimate | 0.000223 10-Formyltetrahydrofolate [cytosol] + 0.000223 2-Octaprenyl-6-hydroxyphenol [cytosol] + 0.5137 L-Alanine [cytosol] + 0.000223 S-Adenosyl-L-methionine [cytosol] + 0.2958 L-Arginine [cytosol] + 0.2411 L-Asparagine [cytosol] + 0.2411 L-Aspartate [cytosol] + 59.984 ATP [cytosol] + 0.004737 Calcium [cytosol] + 0.004737 Chloride [cytosol] + 0.000576 CoA [cytosol] + 0.003158 Co2+ [cytosol] + 0.1335 CTP [cytosol] + 0.003158 Copper [cytosol] + 0.09158 L-Cysteine [cytosol] + 0.02617 DATP [cytosol] + 0.02702 DCTP [cytosol] + 0.02702 DGTP [cytosol] + 0.02617 DTTP [cytosol] + 0.000223 FAD [cytosol] + 0.007106 Fe2+ [cytosol] + 0.007106 Iron (Fe3+) [cytosol] + 0.2632 L-Glutamine [cytosol] + 0.2632 L-Glutamate [cytosol] + 0.6126 Glycine [cytosol] + 0.2151 GTP [cytosol] + 54.462 H2O [cytosol] + 0.09474 L-Histidine [cytosol] + 0.2905 L-Isoleucine [cytosol] + 0.1776 Potassium [cytosol] + 0.01945 KDO(2)-lipid IV(A) [extracellular space] + 0.4505 L-Leucine [cytosol] + 0.3432 L-Lysine [cytosol] + 0.1537 L-Methionine [cytosol] + 0.007895 Magnesium [cytosol] + 0.000223 5,10-Methylenetetrahydrofolate [cytosol] + 0.003158 Manganese [cytosol] + 0.003158 Molybdate [cytosol] + 0.01389 Two disacharide linked murein units, pentapeptide crosslinked tetrapeptide (A2pm->D-ala) (middle of chain) [periplasm] + 0.001831 NAD+ [cytosol] + 0.000447 NADP+ [cytosol] + 0.011843 Ammonium [cytosol] + 0.02233 Phosphatidylethanolamine (dihexadecanoyl, n-C16:0) [cytosol] + 0.04148 Phosphatidylethanolamine (dihexadecanoyl, n-C16:0) [periplasm] + 0.02632 Phosphatidylethanolamine (dihexadec-9enoyl, n-C16:1) [cytosol] + 0.04889 Phosphatidylethanolamine (dihexadec-9enoyl, n-C16:1) [periplasm] + 0.1759 L-Phenylalanine [cytosol] + 0.000223 Protoheme [cytosol] + 0.2211 L-Proline [cytosol] + 0.000223 Pyridoxal 5'-phosphate [cytosol] + 0.000223 Riboflavin [cytosol] + 0.2158 L-Serine [cytosol] + 0.000223 Siroheme [cytosol] + 0.003948 Sulfate [cytosol] + 0.000223 5,6,7,8-Tetrahydrofolate [cytosol] + 0.000223 Thiamine diphosphate [cytosol] + 0.2537 L-Threonine [cytosol] + 0.05684 L-Tryptophan [cytosol] + 0.1379 L-Tyrosine [cytosol] + 5.5e-05 Undecaprenyl diphosphate [cytosol] + 0.1441 UTP [cytosol] + 0.4232 L-Valine [cytosol] + 0.003158 Zinc [cytosol] => 59.81 ADP [cytosol] + 59.81 H+ [cytosol] + 59.806 Phosphate [cytosol] + 0.7739 Diphosphate [cytosol] | several | - | - | -
Nucleoside-triphosphatase (ATP) | ATP + H2O => ADP + H+ + Phosphate | cytosol | 3.6.1.5, 3.6.3.34, 3.6.3.20, 3.6.3.53, 3.6.3.8, 3.6.3.32, 3.6.4.12, 3.6.3.48, 3.6.3.40, 3.6.3.9, 3.6.3.23, 3.6.3.22, 3.6.3.54, 3.6.3.1, 3.6.1.8, 3.6.3.29, 3.6.3.17, 3.6.3.50, 3.6.3.39, 3.6.3.19, 3.6.3.4, 3.6.3.35, 3.6.3.16, 3.6.4.4, 3.6.3.37, 3.6.4.8, 3.6.3.31, 3.6.3.6, 3.6.4.5, 3.6.3.52, 3.6.3.2, 3.6.3.14, 3.6.3.51, 3.6.3.25, 3.6.3.38, 3.6.3.33, 3.6.3.43, 3.6.4.10, 3.6.4.13, 3.6.3.3, 3.6.3.10, 3.6.3.24, 3.6.3.44, 3.6.3.15, 3.6.3.5, 3.6.1.3, 3.6.1.15, 3.6.4.2, 3.6.4.3, 3.6.3.42, 3.6.3.11, 3.6.3.28, 3.6.3.30, 3.6.4.1, 3.6.4.11, 3.6.3.47, 3.6.4.6, 3.6.3.36, 3.6.3.21, 3.6.3.12, 3.6.3.18, 3.6.3.26, 3.6.3.27, 3.6.3.7, 3.6.4.9, 3.6.4.7, 3.6.3.46, 3.6.3.41, 3.6.3.49 | hscC or yjeQ | -
Biomass equation from http://www.biomedcentral.com/1752-0509/3/38 including metals from iAF1260 biomass function | 0.000188 Membrane 1,2-diacylglycerol mixture [periplasm] + 0.05 5-Methyltetrahydrofolate [cytosol] + 5e-05 Acetyl-CoA [cytosol] + 0.748399 L-Alanine [cytosol] + 0.001 AMP [cytosol] + 0.130805 L-Arginine [cytosol] + 0.272689 L-Asparagine [cytosol] + 0.374015 L-Aspartate [cytosol] + 59.9643 ATP [cytosol] + 0.004737 Calcium [cytosol] + 0.004737 Chloride [cytosol] + 1.4e-05 Membrane cardiolipin mixture [periplasm] + 6e-06 CoA [cytosol] + 0.003158 Co2+ [cytosol] + 0.000937 Membrane LPS mixture [extracellular space] + 0.166895 CTP [cytosol] + 0.003158 Copper [cytosol] + 0.017197 L-Cysteine [cytosol] + 0.026137 DATP [cytosol] + 0.028567 DCTP [cytosol] + 0.028567 DGTP [cytosol] + 0.026137 DTTP [cytosol] + 1e-05 FAD [cytosol] + 0.007106 Fe2+ [cytosol] + 0.200228 L-Glutamine [cytosol] + 0.256058 L-Glutamate [cytosol] + 1.49896 Glycine [cytosol] + 0.027476 Glycogen [cytosol] + 0.186332 GTP [cytosol] + 53.3039 H2O [cytosol] + 0.067143 L-Histidine [cytosol] + 0.087361 L-Isoleucine [cytosol] + 0.1776 Potassium [cytosol] + 0.206491 L-Leucine [cytosol] + 0.311404 L-Lysine [cytosol] + 0.104726 L-Methionine [cytosol] + 0.007895 Magnesium [cytosol] + 0.003158 Manganese [cytosol] + 0.003158 Molybdate [cytosol] + 0.00215 NAD+ [cytosol] + 5e-05 NADH [cytosol] + 0.00013 NADP+ [cytosol] + 0.0004 NADPH [cytosol] + 4e-06 Membrane phosphatidate mixture [periplasm] + 0.001531 Membrane phosphatidylethanolamine mixture [periplasm] + 0.049404 Membrane murein mixture [periplasm] + 0.00042 Membrane phosphatidylglycerol mixture [periplasm] + 0.13874 L-Phenylalanine [cytosol] + 0.256971 L-Proline [cytosol] + 4e-06 Membrane phosphatidylserine mixture [periplasm] + 0.035 Putrescine [cytosol] + 0.317225 L-Serine [cytosol] + 0.000223 Siroheme [cytosol] + 0.007 Spermidine [cytosol] + 3e-06 Succinyl-CoA [cytosol] + 0.349831 L-Threonine [cytosol] + 0.087887 L-Tryptophan [cytosol] + 0.040246 L-Tyrosine [cytosol] + 0.003 UDPglucose [cytosol] + 0.154549 UTP [cytosol] + 0.284577 L-Valine [cytosol] + 0.003158 Zinc [cytosol] => 59.81 ADP [cytosol] + 58.2669 H+ [cytosol] + 59.81 Phosphate [cytosol] + 0.771532 Diphosphate [cytosol] | several | - | - | -
Biomass equation from http://www.biomedcentral.com/1752-0509/3/38 | 0.000188 Membrane 1,2-diacylglycerol mixture [periplasm] + 0.05 5-Methyltetrahydrofolate [cytosol] + 5e-05 Acetyl-CoA [cytosol] + 0.748399 L-Alanine [cytosol] + 0.001 AMP [cytosol] + 0.130805 L-Arginine [cytosol] + 0.272689 L-Asparagine [cytosol] + 0.374015 L-Aspartate [cytosol] + 59.9643 ATP [cytosol] + 1.4e-05 Membrane cardiolipin mixture [periplasm] + 6e-06 CoA [cytosol] + 0.000937 Membrane LPS mixture [extracellular space] + 0.166895 CTP [cytosol] + 0.017197 L-Cysteine [cytosol] + 0.026137 DATP [cytosol] + 0.028567 DCTP [cytosol] + 0.028567 DGTP [cytosol] + 0.026137 DTTP [cytosol] + 1e-05 FAD [cytosol] + 0.200228 L-Glutamine [cytosol] + 0.256058 L-Glutamate [cytosol] + 1.49896 Glycine [cytosol] + 0.027476 Glycogen [cytosol] + 0.186332 GTP [cytosol] + 53.3039 H2O [cytosol] + 0.067143 L-Histidine [cytosol] + 0.087361 L-Isoleucine [cytosol] + 0.206491 L-Leucine [cytosol] + 0.311404 L-Lysine [cytosol] + 0.104726 L-Methionine [cytosol] + 0.00215 NAD+ [cytosol] + 5e-05 NADH [cytosol] + 0.00013 NADP+ [cytosol] + 0.0004 NADPH [cytosol] + 4e-06 Membrane phosphatidate mixture [periplasm] + 0.001531 Membrane phosphatidylethanolamine mixture [periplasm] + 0.049404 Membrane murein mixture [periplasm] + 0.00042 Membrane phosphatidylglycerol mixture [periplasm] + 0.13874 L-Phenylalanine [cytosol] + 0.256971 L-Proline [cytosol] + 4e-06 Membrane phosphatidylserine mixture [periplasm] + 0.035 Putrescine [cytosol] + 0.317225 L-Serine [cytosol] + 0.007 Spermidine [cytosol] + 3e-06 Succinyl-CoA [cytosol] + 0.349831 L-Threonine [cytosol] + 0.087887 L-Tryptophan [cytosol] + 0.040246 L-Tyrosine [cytosol] + 0.003 UDPglucose [cytosol] + 0.154549 UTP [cytosol] + 0.284577 L-Valine [cytosol] => 59.81 ADP [cytosol] + 58.2669 H+ [cytosol] + 59.81 Phosphate [cytosol] + 0.771532 Diphosphate [cytosol] | several | - | - | -